Ligand: Areg
Organism: Mus musculus
Protein name: Amphiregulin

Receptors in cell-cell communication lists:
- Egfr (Epidermal growth factor receptor): listed by Baccin 2020, Cain 2020, CellChatDB v2, CellTalkDB, ConnectomeDB2025, Ding 2016, NicheNet v1, OmniPath ligrecextra, Skelly 2018, Yuzwa 2016; EGF signalling; secreted signaling; KEGG: mmu04012; inferred from the human pair; stimulation; Cytokine; membrane ligand; curators' verdict: not expressed; PMID 25086039, 24463227, 7929459, 29349588, 10085134, 2466334, 10209155, 21071413, 23762360, 22260327, 16713569, 18951974, 23331499, 20513444
- Erbb3 (Receptor tyrosine-protein kinase erbB-3): listed by Baccin 2020, Cain 2020, CellTalkDB, LIANA mouse consensus, NicheNet v1, OmniPath ligrecextra, Skelly 2018; predicted; Cytokine; membrane ligand; curators' verdict: not expressed; PMID 8702723
- Egfr+Erbb2: listed by CellChatDB v2, LIANA mouse consensus; EGF signalling; secreted signaling; KEGG: mmu04012
- Erbb2 (Receptor tyrosine-protein kinase erbB-2): listed by CellTalkDB, NicheNet v1; predicted; PMID 8702723, 25086039
- Erbb4 (Receptor tyrosine-protein kinase erbB-4): listed by CellTalkDB; PMID 8702723
- Folr1 (Folate receptor alpha): listed by NicheNet v1; predicted
- Gria1 (Glutamate receptor 1): listed by NicheNet v1; predicted
- Icam1 (Intercellular adhesion molecule 1): listed by NicheNet v1; predicted
- Igf1r (Insulin-like growth factor 1 receptor): listed by CellTalkDB; PMID 15033751